wt1a (ZFIN:ZDB-GENE-980526-558)
Organism: Danio rerio
Type: Gene Ontology causal activity model

Annotated activities:
- wt1a acts causally upstream of or within pronephric glomerulus development [PMID 21871448]
- wt1a acts causally upstream of or within podocyte cell fate commitment [PMID 21871448]
- wt1a acts causally upstream of or within glomerulus development [PMID 25014653]
- wt1a acts causally upstream of or within adrenal gland development [PMID 21871448]
- wt1a acts causally upstream of or within visceral serous pericardium development [PMID 27484451]
- wt1a acts causally upstream of or within pronephros development [PMID 27078207]
- wt1a acts causally upstream of or within pronephric duct development [PMID 21871448]
- wt1a acts causally upstream of or within podocyte differentiation [PMID 25145932]